Deoxycytidine
KEGG compound C00881
Also called: 2'-Deoxycytidine

## Properties
  Formula: C9H13N3O4
  Exact mass: 227.0906
  Mol weight: 227.22

## Reactions
  dCMP + H2O <=> Deoxycytidine + Orthophosphate (R01664, EC 3.1.3.5, 3.1.3.89)
  ATP + Deoxycytidine <=> ADP + dCMP (R01666, EC 2.7.1.145, 2.7.1.213)
  Nucleoside triphosphate + Deoxycytidine <=> NDP + dCMP (R02321, EC 2.7.1.74)
  Deoxycytidine + H2O <=> Deoxyuridine + Ammonia (R02485, EC 3.5.4.5)

## Pathways
  Pyrimidine metabolism (map00240)
  Metabolic pathways (map01100)
  Nucleotide metabolism (map01232)
  ABC transporters (map02010)

## Classification
  Compounds with biological roles > Nucleic acids > Nucleosides > Deoxyribonucleosides

## Comment
  Same as: D12465

## Cross-references
  CAS: 951-77-9
  PubChem: 4137
  ChEBI: 15698
  PDB-CCD: DCZ[PDBj]
  J-GLOBAL: J14.406A
